CDPdiacylglycerol (Saureus) (cpd16067) in ModelSEED biochemistry

BiGG cdpdag_SA

Formed in:
- CTP + H+ + 0.02 phosphatidate (Saureus) <=> PPi + 0.02 CDPdiacylglycerol (Saureus) (rxn10859)
Consumed in:
- H2O + 0.02 CDPdiacylglycerol (Saureus) <=> CMP + 2 H+ + 0.02 phosphatidate (Saureus) (rxn10854)
- L-Alanine + 0.02 CDPdiacylglycerol (Saureus) <=> CMP + H+ + 0.02 Phosphatidylalanine_SA2 (rxn10870)
- Glycine + 0.02 CDPdiacylglycerol (Saureus) <=> CMP + H+ + 0.02 Phosphatidylglycine_SA2 (rxn10873)
- Glycerol-3-phosphate + 0.02 CDPdiacylglycerol (Saureus) <=> CMP + H+ + 0.02 Phosphatidylglycerophosphate (Saureus) (rxn10875)
- L-Leucine + 0.02 CDPdiacylglycerol (Saureus) <=> CMP + H+ + 0.02 Phosphatidylleucine_SA2 (rxn10876)
- L-Lysine + 0.02 CDPdiacylglycerol (Saureus) <=> CMP + H+ + 0.02 Phosphatidyllysine_SA2 (rxn10877)
- L-Serine + 0.02 CDPdiacylglycerol (Saureus) <=> CMP + H+ + 0.02 phosphatidylserine (Saureus) (rxn10880)